Reaction: PMF (MNXM01) [side 1] + (S)-malate (MNXM1107192) [side 2] + citrate (MNXM1107752) [side 1] = PMF (MNXM01) [side 2] + (S)-malate (MNXM1107192) [side 1] + citrate (MNXM1107752) [side 2]
Mass and charge balanced. Transport between compartments.
Compounds:
- PMF (MNXM01; mnx:PMF), H, charge 1, SMILES [H+]
- (S)-malate (MNXM1107192; chebi:15589), C4H4O5, charge -2, SMILES O=C([O-])C[C@H](O)C(=O)[O-]
- citrate (MNXM1107752; chebi:16947), C6H5O7, charge -3, SMILES O=C([O-])CC(O)(CC(=O)[O-])C(=O)[O-]

The same reaction in each source database:
- BiGG: L-Malate [cytosol] + Citrate [mitochondrion] + H+ [mitochondrion] = Citrate [cytosol] + H+ [cytosol] + L-Malate [mitochondrion]
- VMH: h [cytosol] + Citrate [cytosol] + L-malate [mitochondrion] => h [mitochondrion] + Citrate [mitochondrion] + L-malate [cytosol]

Names: HMR 4964

Source identifiers: BiGG HMR_4964, VMH HMR_4964
MetaNetX MNXR158820
